S-methylmethionine permease 1 (MMP1, YLL061W, UniProt Q12372)

Organism: Saccharomyces cerevisiae S288C
Location: Membrane; Multi-pass membrane protein. Endoplasmic reticulum
General function: Involved in transport
Specific function: High-affinity S-methylmethionine (SMM) permease, required for utilization of S-methylmethionine as a sulfur source

Metabolites:
S-Methyl-L-methionine; hydron

Gene Ontology:
Component: intrinsic to membrane; integral to membrane; cell part; membrane; membrane part
Function: transporter activity; transmembrane transporter activity; active transmembrane transporter activity; amine transmembrane transporter activity; amino acid transmembrane transporter activity
Process: amine transport; amino acid transport; transmembrane transport; establishment of localization; transport

References:
PMID 9169871, PMID 10497160, PMID 14562095, PMID 16847258